Reaction: L-valine (MNXM199) [side 1] + Na(+) (MNXM27) [side 1] + L-serine (MNXM737787) [side 2] = L-valine (MNXM199) [side 2] + Na(+) (MNXM27) [side 2] + L-serine (MNXM737787) [side 1]
Mass and charge balanced. Transport between compartments.

The same reaction in each source database:
- BiGG: Sodium [cytosol] + L-Valine [cytosol] + L-Serine [extracellular] = L-Serine [cytosol] + Sodium [extracellular] + L-Valine [extracellular]
- VMH: Sodium [extracellular] + L-serine [cytosol] + L-valine [extracellular] => Sodium [cytosol] + L-serine [extracellular] + L-valine [cytosol]

Names: Y+LAT2 Utilized transport

Source identifiers: BiGG r1855, VMH r1855
MetaNetX MNXR105772
